Pathway: pentose phosphate pathway
Organism: Coxiella burnetii (strain RSA 331 / Henzerling II)

Class: Carbohydrate degradation

Sub-pathway: D-ribose 5-phosphate from D-ribulose 5-phosphate (non-oxidative stage)
Step 1 of 1: Ribose-5-phosphate isomerase A, gene rpiA (COXBURSA331_A2178), UniProt A9NBF7, EC 5.3.1.6
  aldehydo-D-ribose 5-phosphate = D-ribulose 5-phosphate [RHEA:14657]
  Function: Catalyzes the reversible conversion of ribose-5-phosphate to ribulose 5-phosphate.
  Evidence for the pathway: by sequence model
